MNXR199858: reaction in the MetaNetX namespace

Reaction: a mannosylerythritol lipid D + CoA = a 4-O-(2'-O-acyl-beta-D-mannopyranosyl)-erythritol + an acyl-CoA
Not balanced or not checked.
Compounds:
- a mannosylerythritol lipid D (MNXM1562772; metacycM:CPD-25643), C12H18O11*2, charge 0, SMILES [*]C(=O)OC1[C@H](O)[C@@H](CO)O[C@@H](OC[C@H](O)[C@H](O)CO)[C@H]1OC([*])=O
- CoA (MNXM727276; chebi:57287), C21H32N7O16P3S, charge -4, SMILES CC(C)(COP(=O)([O-])OP(=O)([O-])OC[C@H]1O[C@@H](N2C=NC3=C2N=CN=C3N)[C@H](O)[C@@H]1OP(=O)([O-])[O-])[C@@H](O)C(=O)NCCC(=O)NCCS
- a 4-O-(2'-O-acyl-beta-D-mannopyranosyl)-erythritol (MNXM1562773; metacycM:CPD-25645), C11H19O10*, charge 0, SMILES [*]C(=O)O[C@H]1C(O)[C@H](O)[C@@H](CO)O[C@H]1OC[C@H](O)[C@H](O)CO
- an acyl-CoA (MNXM729253; metacycM:ACYL-COA), C22H31N7O17P3S*, charge -4, SMILES [*]C(=O)SCCNC(=O)CCNC(=O)[C@H](O)C(C)(C)COP(=O)([O-])OP(=O)([O-])OC[C@H]1O[C@@H](N2C=NC3=C2N=CN=C3N)[C@H](O)[C@@H]1OP(=O)([O-])[O-]
EC numbers: 2.3.1

The same reaction in each source database:
- MetaCyc RXN-23183: an acyl-CoA + a 4-O-(2'-O-acyl-beta-D-mannopyranosyl)-erythritol => a mannosylerythritol lipid D + coenzyme A
